Impact of Carbon Fixation, Distribution and Storage on the Production of Farnesene and Limonene in Synechocystis PCC 6803 and Synechococcus PCC 7002
Impact of Carbon Fixation, Distribution and Storage on the Production of Farnesene and Limonene in Synechocystis PCC 6803 and Synechococcus PCC 7002. Marine Vincent, et al. Int J Mol Sci. 2024 Apr;25(7):3827. PMC11012175, F1

Schematic representation of the metabolic pathway and key compounds involved in the synthesis of terpenes from CO2. Abbreviations: CA carbonic anhydrase; CBBC: Calvin–Benson–Bassham cycle (consuming 1 NADPH, 1 ATP); CrtE: geranylgeranyl pyrophosphate synthase; DMAPP: dimethylallyl pyrophosphate; DXP: 1-deoxy-D-xylulose-5-phosphate; Fed: ferredoxin; FPP: farnesyl pyrophosphate; FS: farnesene synthase; GAPDH: glyceraldehyde-3P-dehydrogenase; GPP: geranyl pyrophosphate; GPP: geranyl pyrophosphate; GGPP: geranylgeranyl pyrophosphate; G3P: glyceraldehyde-3-phosphate; 3PGA: 3-phosphoglycerate; IPP: isopentenyl pyrophosphate; IDI: isopentenyl-diphosphate isomerase; LS: limonene synthase; MEP: methylerythritol 4-phosphate (it consumes 2 NADPH, 1 ATP and 1 CTP); phaA: acetyl-CoA acetyltransferase; phaB: Acetoacetyl-CoA reductase; phaC: PHB synthase; PRK: phosphoribulokinase; Rbc: ribulose biphosphate carboxylase (RubisCO); RuBP: ribulose-1,5-bisphosphate. The genes manipulated in this study encode the CrtE, CrtR, CruF, PhaA, PhaB, PRK and RubisCO enzymes, as well as the CcmK3 and CcmK4 carboxysome shell proteins.
